Relations of Homo sapiens GJB4 in Comparative Toxicogenomics Database, through Pathway Commons
Pathway Commons computed the links between genes from records about chemicals. Many just mean that two genes share a chemical or a treatment in the cited papers.

GJB4 has its expression controlled by TGFB1 [PMID 30165855].
GJB4 is affected by 17beta-estradiol [PMID 30165855]; 2,3,7,8-tetrachlorodibenzodioxine [PMID 23152189]; Aflatoxin B2 alpha [PMID 30157460]; BKM120 [PMID 36139627]; Lactic Acid [PMID 30851411]; benzo[a]pyrene [PMID 27901495]; benzo[e]pyrene [PMID 30157460]; bis(2-chloroethyl) sulfide [PMID 25102026]; diazinon [PMID 22964155]; disodium selenite [PMID 18175754]; methapyrilene [PMID 30157460]; propanal [PMID 26079696]; sotorasib [PMID 36139627]; trametinib [PMID 36139627]; valproic acid [PMID 29154799].